EC 4.2.99.B1: DNA 5'-deoxyribose phosphate lyase (BRENDA) (part 2 of 2)

Function (continued):
- physiological function (accurate and efficient repair by nonhomologous end joining NHEJ of double-strand breaks with such damage similarly requires 5'-deoxyribose phosphate/abasic lyase activity provided by Ku70. Ku70 nicks DNA 3' of an abasic site by a mechanism involving a Schiff base covalent intermediate with the abasic site. Ku70 is essential for efficient removal of abasic sites near double strand breaks and, consistent with this result, joining of such breaks is specifically reduced in cells complemented with a lyase-attenuated Ku mutant); Mus musculus [Roberts 2010]
- physiological function (isoform POLB expression rescues methyl methanesulfonate sensitivity in aprataxin (hnt3)- and FEN1 (rad27)-deficient yeast. Model suggests that aprataxin hydrolyzes the 5'-AMP group and allows for renewed attempts at processing of the repair intermediate, and the 5'-deoxyribose phosphate may be channeled into the normal base excision repair pathway for isoform POLB deoxyribose phsosphate removal and gap filling. In long-path base excision repair, the blocking intermediates can be processed via flap excision by FEN1. In an alternative mechanism, POLB could play a part by direct removal of the entire 5'-AMP-deoxyribose phosphate blocking group via its deoxyribose phosphate lyase activity); Homo sapiens [Caglayan 2014]
- physiological function (oxidized abasic sites are initially incised by Ape1, thus recruiting these lesions into base excision repair (BER) pathways. Lesions such as 2-deoxypentos-4-ulose can be removed by conventional (single-nucleotide) BER, which proceeds through a covalent Schiff base intermediate with DNA polymerase beta (Pol beta) that is resolved by hydrolysis. In contrast, the lesion 2-deoxyribonolactone (dL) must be processed by multinucleotide (long-patch) BER: attempted repair via the single-nucleotide pathway leads to a dead-end, covalent complex with Pol beta cross-linked to the DNA by an amide bond. In classical base excision repair (BER), only the missing nucleotide is replaced by DNA polymerase beta (Pol beta), and the deoxyribose-5'-phosphate (5'-dRp) residue is excised by a 5'-dRp lyase activity in a discrete domain of Pol beta. The result is a nicked DNA that is competent for ligation, usually by DNA ligase III alpha. Another subpathway called long-patch BER (LP-BER) also exists, in which DNA repair synthesis replaces 2-10 nucleotides, Fen1 (flap) endonuclease excises the displaced strand, and DNA ligase I seals the nick. LP-BER repair synthesis can be initiated by Pol beta, which may (inefficiently) insert a second nucleotide. When the 5'-dRp strand is displaced by two or more nucleotides, the 5'-dRp lyase of Pol beta no longer functions, requiring Fen1 to remove the single-stranded flap. BER processing of oxidative DNA damage and the formation of DNA-protein crosslinks (DPC), overview); Homo sapiens [Quinones 2016]
- physiological function (plant organelles repair damaged DNA using the multi-enzyme base excision repair (BER) pathway. The initial enzymatic steps in BER produce a 5'-deoxyribose phosphate (5'-dRP) moiety that must be removed to allow DNA ligation. DNA polymerases (DNAPs) remove the 5'-dRP moiety using their intrinsic lyase and/or strand-displacement activities during short or long-patch BER sub-pathways, respectively. Arabidopsis thaliana encodes two family-A DNAPs paralogues, AtPolIA and AtPolIB, which are the sole DNAPs in plant organelles identified to date. Both AtPolIs present 5'-dRP lyase activities. AtPolIB performs efficient strand-displacement on a BER-associated 1-nt gap DNA substrate, whereas AtPolIA exhibits only moderate strand-displacement activity. Both lyase and strand-displacement activities are dependent on an amino acid insertion that is exclusively present in plant organellar DNAPs. AtPolIs contribute to long-patch BER by strand-displacement synthesis, but AtPolIs catalyze long and short-patch BER); Arabidopsis thaliana [Trasvina-Arenas 2018]

Localisation:
- kinetoplast (containing unusual DNA, i.e. kinetoplast DNA or kDNA); Crithidia fasciculata [Saxowsky 2002]
- mitochondrion; Crithidia fasciculata, Homo sapiens [Saxowsky 2002, Longley 1998]
- soluble (8-kDa domain dRP lyase in the crude cell extract); Homo sapiens [Prasad 1998a]

Source tissue:
- amastigote (strain MCAN/ES/89/IPZ229/1/89, the enzyme activity varies with the life cycle of Leishmania infantum, being maximal in the intracellular amastigote phase); Leishmania infantum [Alonso 2006]
- embryonic fibroblast (MEFs); Mus musculus [Yamamoto 2015]
- Mbeta16tsA cell; Mus musculus [Yamamoto 2015]
- promastigote (strain MHOM/FR/80/LEM75, the enzyme activity varies with the life cycle of Leishmania infantum, being maximal in the intracellular amastigote phase); Leishmania infantum [Alonso 2006]

Variants:
- an active-site deletion mutant of beta-pol, in which residues within the C-terminal portion, residues 263-335 that are required for DNA synthesis are deleted, completely deficient in single-nucleotide base excision repair DNA synthesis, but active in 5'-deoxyribose phosphate removal; Mus musculus [Sobol 2000]
- construction of PolB-knockout mouse embryonic fibroblasts (MEFs)Mbeta19tsA, phenotype. Mouse embryonic fibroblasts (MEFs) deficient in enzyme PolB show significantly increased sensitivity to methyl methanesulfonate (MMS). Wild-type MEFs and PolB-knockout MEFs are transfected with shRNA-expression vectors for Apex knockdown. Apex knockdown has essentially no effect on cell viability in the presence or absence of PolB. Thus, Apex knockdown does not affect the number of viable cells immediately after MMS treatment. The MMS sensitivity depends on Apex protein levels and suggest that resistance at low concentrations of MMS is due to an Apex-dependent/PolB-independent repair mechanism; Mus musculus [Yamamoto 2015]
- construction of several AtPolIB and deletion mutants, AtPolIB exo-DELTAins1, AtPolIB exo-DELTAins2, and AtPolIB exo-DELTAins3, AtPolIB exo- and polymerase mutants harboring deletions in insertion 1, 2 or 3, the mutants, especially AtPolIB exo-DELTAins1 and 3 insertion mutants, shows reduced activity compared to wild-type. Deletions in AtPolIB decrease strand-displacement activities; Arabidopsis thaliana [Trasvina-Arenas 2018]
- the lyase catalytic pocket, Lys72, is replaced with each of several nonproteinogenic lysine analogues. The modified Pol beta enzymes are produced by coupled in vitro transcription and translation from a modified DNA template containing a TAG codon at the position corresponding to Lys72. In the presence of a misacylated tRNACUA transcript, suppression of the UAG codon in the transcribed mRNA leads to elaboration of full-length Pol beta having a lysine analogue at position 72. Replacement of the primary nucleophilic amine with a secondary amine in the form of N-methyllysine affects mainly the stability of the Schiff base intermediate and results in relatively moderate inhibition of lyase activity and BER. Elongation of the side chain of the catalytic residue by one methylene group, achieved by introduction of homolysine at position 72, apparently shifts the amino group to a position less favorable for Schiff base formation. This effect is attenuated when the side chain is elongated by replacing one side-chain methylene group with a bridging S atom (thialysine). In comparison, replacement of lysine 72 with an analogue having a guanidine moiety in lieu of an epsilon-amino group (homoarginine) or a sterically constrained secondary amine (piperidinylalanine) leads to almost complete suppression of dRP excision activity and the ability of Pol beta to support BER; Homo sapiens [Daskalova 2017]
- D256A (site-directed mutagenesis, C-terminal polymerase domain, completely eliminates dRP lyase activity, proficient in DNA synthesis by the polymerase reaction); Mus musculus [Sobol 2000]
- D829N/E830Q (the polymerase inactive mutant D829N/E830Q retains full 5'-dRP lyase activity. Domain mapping of the 98-kDa enzyme reveals that the 5'-dRP lyase active site resides in a 24-kDa-domain); Homo sapiens [Prasad 2009]
- E71Q (retains wild-type enzyme activity); Homo sapiens [Prasad 1998a]
- E75A (about 75% of wild-type enzyme activity); Homo sapiens [Prasad 1998a]
- F25W (about 85% of wild-type enzyme activity); Homo sapiens [Prasad 1998a]
- H34G (about 45% of wild-type enzyme activity); Homo sapiens [Prasad 1998a]
- K310A (eliminates more than 90% of the wild-type dRP lyase activity, indicating that Lys 310 is the main nucleophile involved in the reaction, forming the Schiff base internediate during beta-elimination); Homo sapiens [Garcia-Diaz 2001]
- K35A (about 50% of wild-type enzyme activity, Lys72 and Lys35 are involved in the dRP lyase reaction catalyzed by the 8-kDa domain and Lys35 is involved in 5'-phosphate recognition. Lys35 may stabilize the leaving group in the dRP lyase reaction through its interaction with the 5'-phosphate of the DNA-terminus); Homo sapiens [Prasad 1998a]
- K35A (part of the active site, 50% loss of enzyme activity); Homo sapiens [Prasad 2005]
- K35A/K68A (part of the active site, similar to wild-type enzyme activity); Homo sapiens [Prasad 2005]
- K35A/K68A/K72A (devoid of dRP lyase, Lys72 and Lys35 are involved in the dRP lyase reaction catalyzed by the 8-kDa domain and Lys35 is involved in 5'-phosphate recognition. Lys35 may stabilize the leaving group in the dRP lyase reaction through its interaction with the 5'-phosphate of the DNA-terminus); Homo sapiens [Prasad 1998a]
- K35A/K68A/K72A (part of the active site, above 95% loss of enzyme activity); Homo sapiens [Prasad 2005]
- K35A/K68A/K72A (site-directed mutagenesis, amino-terminal dRP lyase domain, completely eliminates dRP lyase activity, proficient in DNA synthesis by the polymerase reaction); Mus musculus [Sobol 2000]
- K35A/K68A/K72A/D256A (site-directed mutagenesis, amino-terminal dRP lyase domain, deficient in dRP lyase and polymerase activity); Mus musculus [Sobol 2000]
- K35A/K72A (part of the active site, above 95% loss of enzyme activity); Homo sapiens [Prasad 2005]
- K35R (part of the active site, no effect on enzyme activity); Homo sapiens [Prasad 2005]
- K35R/K68R/K72R (part of the active site, above 95% loss of enzyme activity); Homo sapiens [Prasad 2005]
- K552A (site-directed mutagenesis matching the active site of polbeta. The mutant Trf4K552A is overexpressed in a trf4DELTA mutant. The overproduction of Trf4 wild-type increases methylmethane sulfonate resistance similar to that of of the wild-type. The Trf4K552A mutant exhibits hypersensitivity to methylmethane sulfonate, causing double-stranded DNA breaks); Saccharomyces cerevisiae [Gellon 2008]
- K60A (about 40% of wild-type enzyme activity); Homo sapiens [Prasad 1998a]
- K68A (mutation has no significant effect on the removal of 5'-AMP-deoxyribose phosphate); Homo sapiens [Caglayan 2014]
- K68A (part of the active site, stimulation of enzyme activity); Homo sapiens [Prasad 2005]
- K68A (retains wild-type enzyme activity); Homo sapiens [Prasad 1998a]
- K68A/E71Q (retains wild-type enzyme activity); Homo sapiens [Prasad 1998a]
- K68A/K72A (about 10% of wild-type enzyme activity); Homo sapiens [Prasad 1998a]
- K68R (part of the active site, significant reduction of enzyme activity); Homo sapiens [Prasad 2005]
- K72A (2 mM pyridoxal 5'-phosphate, the mutant K72A of the 8-kDa domain and the full-lenghth protein beta-pol exhibit 90 and 80% loss of activity, respectively); Homo sapiens [Prasad 1998b]
- K72A (PCR-based site-directed mutagenesis, deficient in forming a Schiff base intermediate and accumulating an enzyme dRP intermediate without releasing free dRP); Crithidia fasciculata [Saxowsky 2002]
- K72A (less than 10% of wild-type enzyme activity, Lys72 and Lys35 are involved in the dRP lyase reaction catalyzed by the 8-kDa domain and Lys35 is involved in 5'-phosphate recognition. Lys35 may stabilize the leaving group in the dRP lyase reaction through its interaction with the 5'-phosphate of the DNA-terminus); Homo sapiens [Prasad 1998a]
- K72A (mutant is not able to exhibit short-patch repair mechanism); Homo sapiens [Allinson 2001]
- K72A (part of the active site, above 95% loss of enzyme activity); Homo sapiens [Prasad 2005]
- K72R (part of the active site, above 95% loss of enzyme activity); Homo sapiens [Prasad 2005]
- K84A (retains wild-type enzyme activity); Homo sapiens [Prasad 1998a]
- R283A (site-directed mutagenesis, C-terminal polymerase domain, deficient in base excision repair DNA synthesis activity of the polymerase, but has full dRP lyase activity); Mus musculus [Sobol 2000]
- Y39F (part of the active site, similar to wild-type enzyme activity); Homo sapiens [Prasad 2005]

Subunits:
- Rev1 domain mapping of the C-terminal domain by limited proteolysis; Mus musculus [Prasad 2016]
- alignment with the rat nuclear enzyme shows that the mitochondrial pol beta contains the essential conserved amino acids Lys35, Lys60, Lys68, and Lys72; Crithidia fasciculata [Saxowsky 2002]
- dRP lyase activity is intrinsic to the catalytic subunit of human pol gamma; Homo sapiens [Longley 1998]
- polymerase theta is a ca. 300 kDa polypetide. The 98-kDa C-terminal region possesses both the DNA polymerase and the dRP lyase activity. The 5'-dRP lyase activity is independent of the polymerase activity. The polymerase inactive mutant D829N/E830Q retains full 5'-dRP lyase activity. Domain mapping of the 98-kDa enzyme reveals that the 5'-dRP lyase active site resides in a 24-kDa-domain; Homo sapiens [Prasad 2009]
- the 8-kDa domain of polymerase beta is responsible for single-stranded DNA binding, 5'-phosphate recognition, and dRP lyase activity, formed by the amino acid residues 1-91 of Li Polbeta. The residues Tyr39, Lys60, Lys68, Lys72, Glu75, and Glu84 play a role in the catalysis. Lys72, identified as the nucleophile in Polbeta is responsible for Schiff base forming during beta-elimination of the dRP moiety; Leishmania infantum [Alonso 2006]
- the catalytic subunit of the HSV-1 DNA polymerase exhibits apurinic/apyrimidinic and 5'-deoxyribose phosphate lyase activities; Human alphaherpesvirus 1 [Bogani 2008]
- monomer (1 * 39000, consists of a 31 kDa C-terminal and a 8 kDa amino-terminal domain); Homo sapiens [Prasad 1998b]
- monomer (1 * 45000, SDS-PAGE, wild-type mitochondrial pol beta and K72A mutant); Crithidia fasciculata [Saxowsky 2002]

Molecular weight:
- polymerase theta is a ca. 300 kDa polypetide. The 98-kDa C-terminal region possesses both the DNA polymerase and the dRP lyase activity. The 5'-dRP lyase activity is independent of the polymerase activity. The polymerase inactive mutant D829N/E830Q retains full 5'-dRP lyase activity. Domain mapping of the 98-kDa enzyme reveals that the 5'-dRP lyase active site resides in a 24-kDa-domain; Homo sapiens [Prasad 2009]
- 38200 Da (NEIL2, protein part of the enzyme-DNA complex, when trapped by the addition of NaBH4 to the dRP lyase activity assay. NaBH4 reduces the Schiff base formed between the catalytic nucleophile of dRP lyase and C1' of the dRP site); Mus musculus [Grin 2006]
- 39000 Da (consists of a 31 kDa C-terminal and a 8 kDa amino-terminal domain); Homo sapiens [Prasad 1998b]
- 43000 Da (about, wild-type mitochondrial pol beta and K72A mutant); Crithidia fasciculata [Saxowsky 2002]
- 43500 Da (NEIL1, protein part of the enzyme-DNA complex, when trapped by the addition of NaBH4 to the dRP lyase activity assay. NaBH4 reduces the Schiff base formed between the catalytic nucleophile of dRP lyase and C1' of the dRP site); Mus musculus [Grin 2006]
- 45000 Da (1 * 45000, SDS-PAGE, wild-type mitochondrial pol beta and K72A mutant); Crithidia fasciculata [Saxowsky 2002]

pH optimum:
- 6.8 (assay at); Mus musculus [Yamamoto 2015]
- 7-9 (optimum for beta-pol dRP lyase activity); Homo sapiens [Prasad 1998b]
- 7.4 (assay at); Mus musculus, Homo sapiens [Grin 2006, Prasad 2009, Longley 1998]
- 7.5 (assay at); Homo sapiens, Leishmania infantum, Saccharomyces cerevisiae, Trypanosoma cruzi, Mus musculus, Human alphaherpesvirus 1, Arabidopsis thaliana [Prasad 2005, Alonso 2006, Gellon 2008, Lopes 2008, Wong 2004, Sobol 2000, Bogani 2008, Daskalova 2018, Trasvina-Arenas 2018, Prasad 2016]
- 7.6 (assay at); Crithidia fasciculata [Saxowsky 2002]
- 8-9 (optimum for the 8-kDa domain dRP lyase activity); Homo sapiens [Prasad 1998b]

Temperature optimum:
- 25 °C (assay at); Mus musculus [Grin 2006]
- 30 °C (assay at); Saccharomyces cerevisiae, Homo sapiens [Gellon 2008, Wong 2004]
- 37 °C (assay at); Homo sapiens, Leishmania infantum, Trypanosoma cruzi, Crithidia fasciculata, Human alphaherpesvirus 1, Arabidopsis thaliana, Mus musculus [Prasad 2005, Alonso 2006, Lopes 2008, Saxowsky 2002, Prasad 2009, Bogani 2008, Longley 1998, Daskalova 2018, Trasvina-Arenas 2018, Yamamoto 2015, Prasad 2016]

Crystal structure:
- crystal structure of isoform POLB in complex with nicked DNA that represents the 5'-adenylated deoxyribose phosphate-containing base excision repair intermediate. The 5'-AMP-deoxyribose phosphate group is positioned in the lyase active site; Homo sapiens [Caglayan 2014]
- crystallization by sitting-drop vapor diffusion. Diffraction data are obtained for crystals of Pol beta/nicked DNA complexes containing a sugar in either a closed-ring or open form, with resolution limits 2.4-2.6 A; Homo sapiens [Prasad 2005]
- the active-site pocket of dRP lyase is formed by the residues K72, Y39, and K35. K72 directly participates in Schiff base formation on the ring-opened form of the 5'-dRP group bound at the active-site pocket. Backbone motion at the active-site residues is restricted; Rattus norvegicus [Maciejewski 2000]

Cloning:
- codon-optimized gene POLB, recombinant expression of C-terminally His6-tagged wild-type and mutant enzymes in Escherichia coli; Homo sapiens [Daskalova 2018]
- expressed in Escherichia coli and purified; Mus musculus [Grin 2006]
- expressed in Escherichia coli BL21(DE3) via electroporation, lacking the 9-amino acid mitochondrial targeting signal sequence; Crithidia fasciculata [Saxowsky 2002]
- expressed in Escherichia coli strain BL21 (DE3) competent cells; Trypanosoma cruzi [Lopes 2008]
- expressed in MB36.3 cell, wild-type, SV40 T-Ag transformed cell line haboring the lambda phage transgene lambdaLIZ; Mus musculus [Sobol 2000]
- expressed in Spodoptera friguperda; Human alphaherpesvirus 1 [Bogani 2008]
- expresses in Escherichia coli M15 (pREP4). The protein aggregates as inclusion bodies, solubilized in 5 M guanidinium hydrochloride and 20 mM inidazole-HCl, pH 8.0 and purified; Leishmania infantum [Alonso 2006]
- expression of mutant enzymes by coupled in vitro transcription and translation from a modified DNA template containing a TAG codon at the position corresponding to Lys72; Homo sapiens [Daskalova 2017]
- gene Rev1, recombinant expression of His-tagged full-length enzyme in in Escherichia coli; Mus musculus [Prasad 2016]
- MB38DELTA4, beta-pol null, sensitive to the methylating agent methylmethanesulfonate, SV40 T-Ag transformed cell line haboring the lambda phage transgene lambdaLIZ; Mus musculus [Sobol 2000]
- recombinant pol lambda and the K310A mutant are overexpressed in Eschercihia coli and purified to near homogeneity; Homo sapiens [Garcia-Diaz 2001]
- recombinant wild-type and mutant proteins H34G, K35A, K35R, Y39F, K68A, K68R, K72A, K72R, K35A/K68A, K35A/K72A, K35A/K68A/K72A, K35R/K68R/K72R are expressed in Escherichia coli and purified; Homo sapiens [Prasad 2005]
- the 98-kDa-fragment and the mutant D829N/E830Q enzyme are overexpressed in Escherichia coli BL21-CodonPlus-RP-cells; Homo sapiens [Prasad 2009]
- the mutants K72A, K68A/K72A, K35A, K60A, H34G, E75A, F25W, K68A, K84A, E71Q, and K68A/E71Q are expressed in Escherichia coli, and the recombinant proteins are purified to near homogeneity, to 95%. Mutant proteins show similar behaviour to wild-type protein, indicating less changes in structural properties; Homo sapiens [Prasad 1998a]

Purification:
- native and recombinant protein; Crithidia fasciculata [Saxowsky 2002]
- purified from recombinant protein of an Escherichia coli expression system; Saccharomyces cerevisiae [Gellon 2008]
- recombinant C-terminal 98-kDA-fragment and the mutant enzyme D829N/E830Q are purified to near homogeneity; Homo sapiens [Prasad 2009]
- recombinant C-terminally His6-tagged wild-type and mutant enzymes from Escherichia coli by immobilized-metal affinity chromatography and ultrafiltration; Homo sapiens [Daskalova 2018]
- recombinant His-tagged full-length enzyme Rev1 from in Escherichia coli, tag removal; Mus musculus [Prasad 2016]
- recombinant pol lambda and the K310A mutant are overexpressed in Eschercihia coli and purified to near homogeneity; Homo sapiens [Garcia-Diaz 2001]
- recombinant protein; Trypanosoma cruzi, Mus musculus [Lopes 2008, Grin 2006]
- recombinant protein, copurification with DNA polymerase, proved by analytical gel filtration; Human alphaherpesvirus 1 [Bogani 2008]
- recombinant protein, expressed in Escherichia coli M15 (pREP4). The protein aggregates as inclusion bodies, solubilized in 5 M guanidinium hydrochloride and 20 mM imidazole-HCl, pH 8.0 and purified; Leishmania infantum [Alonso 2006]
- recombinant wild-type and mutant proteins H34G, K35A, K35R, Y39F, K68A, K68R, K72A, K72R, K35A/K68A, K35A/K72A, K35A/K68A/K72A, K35R/K68R/K72R are expressed in Escherichia coli and purified; Homo sapiens [Prasad 2005]
- the mutants K72A, K68A/K72A, K35A, K60A, H34G, E75A, F25W, K68A, K84A, E71Q, K35A/K68A/K72A, and K68A/E71Q are expressed in Escherichia coli, and the recombinant proteins are purified to near homogeneity; Homo sapiens [Prasad 1998a]

Names used:
- 5' dRP lyase; Human alphaherpesvirus 1 [Bogani 2008]
- 5'-deoxyribose phosphate lyase; Homo sapiens, Crithidia fasciculata, Human alphaherpesvirus 1, Mus musculus [Prasad 1998a, Saxowsky 2002, Prasad 2009, Bogani 2008, Longley 1998, Daskalova 2017, Prasad 2016]
- 5'-deoxyribose-5-phosphate lyase; Leishmania infantum, Saccharomyces cerevisiae, Homo sapiens [Alonso 2006, Gellon 2008, Garcia-Diaz 2001, Wong 2004]
- 5'-deoxyribosephosphate lyase; Homo sapiens [Allinson 2001]
- 5'-dRP lyase; Homo sapiens [Prasad 2009, Daskalova 2017, Quinones 2016]
- 5'-RP lyase; Arabidopsis thaliana [Trasvina-Arenas 2018]
- 8-kDa domain dRP lyase; Homo sapiens [Prasad 1998b]
- AtPolIA; Arabidopsis thaliana [Trasvina-Arenas 2018]
- AtPolIB; Arabidopsis thaliana [Trasvina-Arenas 2018]
- beta-pol; Mus musculus [Sobol 2000]
- beta-pol dRP lyase; Homo sapiens [Prasad 1998b]
- deoxyribo-5'-phosphate lyase; Mus musculus [Grin 2006]
- DNA beta-polymerase (lyase activity); Mus musculus [Sobol 2000]
- DNA polymerase beta; Homo sapiens, Mus musculus [Caglayan 2014, Daskalova 2017, Daskalova 2018, Yamamoto 2015]
- DNA polymerase beta (exhibits dRP lyase activity); Homo sapiens [Allinson 2001]
- DNA polymerase beta (exhibits deoxyribose phosphate lyase activity); Homo sapiens [Prasad 2005]
- DNA polymerase beta deoxyribose phosphate lyase (DNA polymerase beta exhibiting both apurinic/apyrimidinic lyase and dRP lyase activity); Homo sapiens [Prasad 1998b]
- DNA polymerase gamma (with 5'-deoxyribose phosphate lyase activity); Homo sapiens [Longley 1998]
- DNA polymerase lambda (dRP lyase activity); Homo sapiens [Garcia-Diaz 2001]
- DNA polymerase theta (exhibits 5'-deoxyribose phosphate lyase activity); Homo sapiens [Prasad 2009]
- dRP lyase; Homo sapiens, Leishmania infantum, Saccharomyces cerevisiae, Trypanosoma cruzi, Mus musculus, Crithidia fasciculata, Rattus norvegicus [Prasad 2005, Alonso 2006, Gellon 2008, Lopes 2008, Grin 2006, Prasad 1998a, Prasad 1998b, Garcia-Diaz 2001, Saxowsky 2002, Maciejewski 2000, Sobol 2000, Bebenek 2001, Prasad 2016]
- dRPase; Mus musculus [Grin 2006]
- HSV-1 Pol; Human alphaherpesvirus 1 [Bogani 2008]
- HSV-1-DNA polymerase (catalytic subunit); Human alphaherpesvirus 1 [Bogani 2008]
- Ku70; Mus musculus [Roberts 2010]
- Li polbeta; Leishmania infantum [Alonso 2006]
- mammalian endonuclease VIII-like protein; Mus musculus [Grin 2006]
- NEIL1; Mus musculus [Grin 2006]
- NEIL2; Mus musculus [Grin 2006]
- pol beta; Homo sapiens, Mus musculus [Allinson 2001, Wong 2004, Daskalova 2017, Daskalova 2018, Quinones 2016, Yamamoto 2015]
- Pol gamma; Homo sapiens [Longley 1998]
- pol iota with 5'-deoxyribose phosphate lyase activity; Homo sapiens [Bebenek 2001]
- Pol lambda; Homo sapiens [Garcia-Diaz 2001]
- Pol theta (exhibits 5'-deoxyribose phosphate lyase activity); Homo sapiens [Prasad 2009]
- PolB; Homo sapiens, Mus musculus [Caglayan 2014, Quinones 2016, Yamamoto 2015]
- polymerase iota with 5'-deoxyribose phosphate lyase activity; Homo sapiens [Bebenek 2001]
- Rev1; Mus musculus [Prasad 2016]
- TcPolbeta; Trypanosoma cruzi [Lopes 2008]
- TcPolbetaPAK; Trypanosoma cruzi [Lopes 2008]
- Trf4 (putative member of X family DNA polymerase, functional homolog of polbeta); Saccharomyces cerevisiae [Gellon 2008]
- UL30; Human alphaherpesvirus 1 [Bogani 2008]

References:
[Prasad 2005] Prasad, R.; Batra, V.K.; Yang, X.P.; Krahn, J.M.; Pedersen, L.C.; Beard, W.A.; Wilson, S.H. Structural insight into the DNA polymerase beta deoxyribose phosphate lyase mechanism (2005), DNA Repair, 4, 1347-1357.
[Alonso 2006] Alonso, A.; Terrados, G.; Picher, A.J.; Giraldo, R.; Blanco, L.; Larraga, V. An intrinsic 5'-deoxyribose-5-phosphate lyase activity in DNA polymerase beta from Leishmania infantum supports a role in DNA repair (2006), DNA repair, 5, 89-101.
[Gellon 2008] Gellon, L.; Carson, D.R.; Carson, J.P.; Demple, B. Intrinsic 5'-deoxyribose-5-phosphate lyase activity in Saccharomyces cerevisiae Trf4 protein with a possible role in base excision DNA repair (2008), DNA Repair, 7, 187-198.
[Lopes 2008] Lopes, D.d.O.; Schamber-Reis, B.L.F.; Regis-da-Silva, C.G.; Rajao, M.A.; DaRocha, W.D.; Macedo, A.M.; Franco, G.R.; Nardelli, S.C.; Schenkman, S.; Hoffmann, J.-S.; Cazaux, C.; Pena, S.D.J.; Teixeira, S.M.R.; Machado, C.R. Biochemical studies with DNA polymerase beta and DNA polymerase beta -PAK of Trypanosoma cruzi suggest the involvement of these proteins in mitochondrial DNA maintenance (2008), DNA Repair, 7, 1882-1892.
[Allinson 2001] Allinson, S.L.; Dianova, II; Dianov, G.L. DNA polymerase beta is the major dRP lyase involved in repair of oxidative base lesions in DNA by mammalian cell extracts (2001), EMBO J., 20, 6919-6926.
[Grin 2006] Grin, I.R.; Khodyreva, S.N.; Nevinsky, G.A.; Zharkov, D.O. Deoxyribophosphate lyase activity of mammalian endonuclease VIII-like proteins (2006), FEBS Lett., 580, 4916-4922.
[Prasad 1998a] Prasad, R.; Beard, W.A.; Chyan, J.Y.; Maciejewski, M.W.; Mullen, G.P.; Wilson, S.H. Functional analysis of the amino-terminal 8-kDa domain of DNA polymerase beta as revealed by site-directed mutagenesis. DNA binding and 5'-deoxyribose phosphate lyase activities (1998), J. Biol. Chem., 273, 11121-11126.
[Prasad 1998b] Prasad, R.; Beard, W.A.; Strauss, P.R.; Wilson, S.H. Human DNA polymerase beta deoxyribose phosphate lyase. Substrate specificity and catalytic mechanism (1998), J. Biol. Chem., 273, 15263-15270.
[Garcia-Diaz 2001] Garcia-Diaz, M.; Bebenek, K.; Kunkel, T.A.; Blanco, L. Identification of an intrinsic 5'-deoxyribose-5-phosphate lyase activity in human DNA polynmerase lambda. A possible role in base excision repair (2001), J. Biol. Chem., 276, 34659-34663.
[Saxowsky 2002] Saxowsky, T.T.; Matsumoto, Y.; Englund, P.T. The mitochondrial DNA polymerase beta from Crithdia fasciculata has a 5'-deoxyribose phosphate (dRP) lyase activity but is deficient in the release of dRP (2002), J. Biol. Chem., 277, 37201-37206.
[Wong 2004] Wong, D.; Demple, B. Modulation of the 5'-deoxyribose-5-phosphate lyase and DNA synthesis activities of mammalian DNA polymerase beta by apurinic/apyrimidinic endonuclease 1 (2004), J. Biol. Chem., 279, 25268-25275.
[Maciejewski 2000] Maciejewski, M.W.; Liu, D.; Prasad, R.; Wilson, S.H.; Mullen, G.P. Backbone dynamics and refined solution structure of the N-terminal domain of DNA polymerase beta. Correlation with DNA binding and dRP lyase activity (2000), J. Mol. Biol., 296, 229-253.
[Sobol 2000] Sobol, R.W.; Prasad, R.; Evenski, A.; Baker, A.; Yang, X.P.; Horton, J.K.; Wilson, S.H. The lyase activity of the DNA repair protein beta-polymerase protects from DNA-damage-induced cytotoxicity (2000), Nature, 405, 807-810.
[Prasad 2009] Prasad, R.; Longley, M.J.; Sharief, F.S.; Hou, E.W.; Copeland, W.C.; Wilson, S.H. Human DNA polymerase theta possesses 5'-dRP lyase activity and functions in single-nucleotide base excision repair in vitro (2009), Nucleic Acids Res., 37, 1868-1877.
[Bogani 2008] Bogani, F.; Boehmer, P.E. The replicative DNA polymerase of herpes simplex virus 1 exhibits apurinic/apyrimidinic and 5-deoxyribose phosphate lyase activities (2008), Proc. Natl. Acad. Sci. USA, 105, 11709-11714.
[Longley 1998] Longley, M.J.; Prasad, R.; Srivastava, D.K.; Wilson, S.H.; Copeland, W.C. identification of 5'-deoxyribose phosphate lyase activity in human DNA polymerase gamma and its role in mitochondrial base excision repair in vitro (1998), Proc. Natl. Acad. Sci. USA, 95, 12244-12248.
[Bebenek 2001] Bebenek, K.; Tissier, A.; Frank, E.G.; McDonald, J.P.; Prasad, R.; Wilson, S.H.; Woodgate, R.; Kunkel, T.A. 5'-Deoxyribose phosphate lyase activity of human DNA polymerase iota in vitro (2001), Science, 291, 2156-2159.
[Roberts 2010] Roberts, S.A.; Strande, N.; Burkhalter, M.D.; Strom, C.; Havener, J.M.; Hasty, P.; Ramsden, D.A. Ku is a 5-dRP/AP lyase that excises nucleotide damage near broken ends (2010), Nature, 464, 1214-1217.
[Caglayan 2014] Caglayan, M.; Batra, V.K.; Sassa, A.; Prasad, R.; Wilson, S.H. Role of polymerase beta in complementing aprataxin deficiency during abasic-site base excision repair (2014), Nat. Struct. Mol. Biol., 21, 497-499.
[Daskalova 2017] Daskalova, S.M.; Bhattacharya, C.; Dedkova, L.M.; Hecht, S.M. Probing the flexibility of the catalytic nucleophile in the lyase catalytic pocket of human DNA polymerase beta with unnatural lysine analogues (2017), Biochemistry, 56, 500-513 .
[Daskalova 2018] Daskalova, S.M.; Bai, X.; Hecht, S.M. Study of the lyase activity of human DNA polymerase beta using analogues of the intermediate Schiff base complex (2018), Biochemistry, 57, 2711-2722 .
[Quinones 2016] Quinones, J.L.; Demple, B. When DNA repair goes wrong BER-generated DNA-protein crosslinks to oxidative lesions (2016), DNA Repair, 44, 103-109 .
[Trasvina-Arenas 2018] Trasvina-Arenas, C.H.; Baruch-Torres, N.; Cordoba-Andrade, F.J.; Ayala-Garcia, V.M.; Garcia-Medel, P.L.; Diaz-Quezada, C.; Peralta-Castro, A.; Ordaz-Ortiz, J.J.; Brieba, L.G. Identification of a unique insertion in plant organellar DNA polymerases responsible for 5'-dRP lyase and strand-displacement activities implications for base excision repair (2018), DNA Repair, 65, 1-10 .
[Yamamoto 2015] Yamamoto, R.; Umetsu, M.; Yamamoto, M.; Matsuyama, S.; Takenaka, S.; Ide, H.; Kubo, K. AP endonuclease knockdown enhances methyl methanesulfonate hypersensitivity of DNA polymerase beta knockout mouse embryonic fibroblasts (2015), J. Radiat. Res., 56, 462-466 .
[Prasad 2016] Prasad, R.; Poltoratsky, V.; Hou, E.W.; Wilson, S.H. Rev1 is a base excision repair enzyme with 5'-deoxyribose phosphate lyase activity (2016), Nucleic Acids Res., 44, 10824-10833 .